CBF1 (SGD:S000003821)
GO-CAM causal activity model. Organism: Saccharomyces cerevisiae S288C.

Annotated activities:
- CBF1 has DNA-binding transcription activator activity, RNA polymerase II-specific [direct assay: PMID 7891681]
- CBF1 has DNA-binding transcription repressor activity, RNA polymerase II-specific [direct assay: PMID 15302821]
- CBF1 has RNA polymerase II cis-regulatory region sequence-specific DNA binding [direct assay: PMID 7891681]
- CBF1 has RNA polymerase II cis-regulatory region sequence-specific DNA binding; input MET16 [direct assay: PMID 8665859]
- CBF1 has RNA polymerase II-specific DNA-binding transcription factor binding [mutant phenotype: PMID 20935143]
- CBF1 has RNA polymerase II-specific DNA-binding transcription factor binding; input MET4 [physical interaction: PMID 8665859]
- CBF1 has centromeric DNA binding [direct assay: PMID 2249662]
- CBF1 acts in chromatin remodeling [mutant phenotype: PMID 7891681]
- CBF1 acts in chromosome segregation [genetic interaction: PMID 9584087]
- CBF1 acts in positive regulation of transcription by RNA polymerase II (part of positive regulation of sulfate assimilation) [mutant phenotype: PMID 7601277]
- CBF1 acts in negative regulation of transcription by RNA polymerase II [mutant phenotype: PMID 10921921]
- CBF1 acts in regulation of transcription by RNA polymerase II (part of cellular response to methionine) [mutant phenotype: PMID 7891681]
- CBF1 acts in positive regulation of transcription by RNA polymerase II (part of positive regulation of inositol biosynthetic process) [mutant phenotype: PMID 20935143]
- CBF1 acts in negative regulation of transcription by RNA polymerase II (part of negative regulation of ceramide biosynthetic process) [mutant phenotype: PMID 15302821]
- CBF1 acts in positive regulation of transcription by RNA polymerase II [mutant phenotype: PMID 22696683]
Other statements:
- CBF1 (located in chromosome, centromeric region) [direct assay: PMID 9407032]
- CBF1 (located in kinetochore) [physical interaction: PMID 11070082]
- CBF1 (located in mitochondrion) [high throughput direct assay: PMID 24769239]
- CBF1 (located in nucleus) [high throughput direct assay: PMID 11914276]
- CBF1 (part of Cbf1-Met4-Met28 complex) [direct assay: PMID 8665859]